SCAMP1 (Homo sapiens): relations recorded in Comparative Toxicogenomics Database
Gene-to-gene relations here were derived automatically, often by joining two papers through a shared chemical. They need not mean that one gene acts on the other.

SCAMP1 has its expression controlled by NOG [PMID 27188386]; PPARA [PMID 19710929].
SCAMP1 is affected by 2,3,7,8-tetrachlorodibenzodioxine [PMID 18061397, 21570461, 22298810, 26377647]; 2-methylcholine [PMID 21179406]; CGP 52608 [PMID 28238834]; FR900359 [PMID 37730182]; Rosiglitazone [PMID 25596134]; Selenium [PMID 19244175]; all-trans-retinoic acid [PMID 15498508, 33167477]; aristolochic acid A [PMID 33212167]; benzo[a]pyrene [PMID 18061397]; benzo[a]pyrene diol epoxide I [PMID 20018196]; cadmium dichloride [PMID 18560533]; cadmium sulfate [PMID 18654764]; caffeine [PMID 35688186]; calcitriol [PMID 16002434]; cisplatin [PMID 27594783]; clodronic acid [PMID 25596134]; cobalt dichloride [PMID 17553155, 18654764, 19376846]; copper(II) sulfate [PMID 19549813]; coumarin [PMID 35688186]; cyclosporin A [PMID 25596134]; diazinon [PMID 22964155]; dicrotophos [PMID 28302478]; dioxygen [PMID 25596134]; dorsomorphin [PMID 27188386]; folic acid [PMID 21867686].
SCAMP1 is affected by formaldehyde [PMID 23649840]; isotretinoin [PMID 20436886]; ivermectin [PMID 32959892]; lead diacetate [PMID 22839698]; lead(0) [PMID 19921347]; lead(II) chloride [PMID 18654764]; methyl methanesulfonate [PMID 23649840]; methylmercury chloride [PMID 28001369]; phenylmercury acetate [PMID 26272509, 27188386]; pirinixic acid [PMID 19710929]; sunitinib [PMID 31533062]; tamibarotene [PMID 15498508]; testosterone [PMID 33359661]; testosterone enanthate [PMID 17440010]; uranium atom [PMID 15672453]; valproic acid [PMID 23179753, 27188386]; zinc protoporphyrin [PMID 22839698].
SCAMP1 is in a complex with RORA.